hsa-miR-4433b-3p
Mus musculus, miRTarBase

Content: experimentally tested microRNA to target interactions; genes are those of the organism named

Weak evidence from HITS-CLIP聽, PMID 24038734 (2):
- Map1b (microtubule-associated protein 1B)
- Dnajc6 (DnaJ heat shock protein family (Hsp40) member C6)
